Regulated entity: CCDC50
Type: protein
Organism: Homo sapiens
Identifier: Q8IVM0
Protein name: Coiled-coil domain-containing protein 50

Curated causal relations that act on it:
- EGFR (Epidermal growth factor receptor) down-regulates the activity of CCDC50 by phosphorylation at Tyr217 (MAEEKKAyKKAKERE), Tyr279 (TDGEDADyTHFTNQQ), Tyr304 (SSHKGFHyKH).
  Evidence (PMID 19059208; Homo sapiens, HeLa cell): We also detected tyrosine phosphorylation of Ymer by EGF stimulation as previously reported (Fig. 1A). Furthermore, we verified that EGF receptor-mediated tyrosine phosphorylation of Ymer is inhibited by AG1478, which is known as an EGF receptor tyrosine kinase inhibitor (Fig. 1B). A luciferase reporter assay showed that mutation of tyrosines on Ymer (YmerY217/279/304F) results in loss of the inhibitory activity for NF-kappaB signaling.
- LCK (Tyrosine-protein kinase Lck) down-regulates the activity of CCDC50 by phosphorylation at Tyr279 (TDGEDADyTHFTNQQ), Tyr304 (SSHKGFHyKH), Tyr217 (MAEEKKAyKKAKERE).
  Evidence (PMID 19059208; Homo sapiens, HeLa cell): We found that Ymer was considerably phosphorylated on tyrosine residues also via Src family kinases such as Lck. A luciferase reporter assay showed that mutation of tyrosines on Ymer (YmerY217/279/304F) results in loss of the inhibitory activity for NF-kappaB signaling.